Brevianamide F (cpd31192) in ModelSEED biochemistry

formula C16H17N3O2, charge 0, mass 283.1321; SMILES O=C1N[C@@H](Cc2c[nH]c3ccccc23)C(=O)N2CCC[C@@H]12; InChIKey RYFZBPVMVYTEKZ-KBPBESRZSA-N

Synonyms: (3S,8aS)-3-(1H-indol-3-ylmethyl)hexahydropyrrolo[1,2-a]pyrazine-1,4-dione; Cyclo(L-Trp-L-Pro); L-prolyl-L-tryptophan anhydride; L-tryptophyl-L-proline cyclic anhydride; cyclo-(Trp-Pro); cyclo-L-Trp-L-Pro; cyclo-L-proline-L-pryptophan; cyclo-L-pryptophan-L-proline

KEGG C20563; MetaCyc CPD-15265; ChEBI 64530

Formed in:
- 2 ATP + L-Tryptophan + L-Proline => 2 ADP + 2 Phosphate + 2 H+ + Brevianamide F (rxn46398)
- 2 ATP + L-Tryptophan + L-Proline => 2 PPi + 2 AMP + 2 H+ + Brevianamide F (rxn50445)
- Peptidyl-Carrier-Protein-L-proline + Trp-Tryptophanyl-Carrier-Proteins <=> 2 H+ + 2 ACP + Brevianamide F (rxn58126)
Consumed in:
- DMAPP + Brevianamide F => PPi + Tryprostatin B (rxn40168, EC 2.5.1.106)
- DMAPP + Brevianamide F => PPi + Deoxybrevianamide E (rxn40250, EC 2.5.1.109)